Candidate Homo sapiens genes, from OCR of the figure and alias matching: TGFB1, SHH, SMO, KRAS, EGFR, EGF, GLI1, BCL2
Candidate Mus musculus genes, from OCR of the figure and alias matching: Tgfb1, Shh, Smo, Kras, Egfr, Egf, Gli1, Bcl2

Caption: In canonical HH signaling in stromal cells, binding of the SHH ligand to Patched (PTC) activates the Smoothened (SMO) receptor, which induces GLI1 activation of its target genes, including IL-6 and COL1A1 (Martin E Fernandez-Zapico unpublished observation), leading to pre-malignant lesions. SMO-independent mechanisms for regulation of GLI1 in PDAC include KRAS, TGFβ, and EGFR. GLI1 has been shown to regulate the NF-κB pathway in a HH-independent manner downstream of KRAS, leading to pancreatic epithelial transformation. TGFβ promotes GLI2 expression in PDAC through Smad3 and β-catenin/LEF-TCF-dependent upregulation of GLI2 independent of HH signaling. TGFβ induced GLI2 expression, and subsequent GLI1 activation, is associated with EMT, tumor growth, and metastasis. TGFβ can also modulate GLI1 activity by promoting the formation of a transcriptional complex with the TGFβ-regulated transcription factors, SMAD2 and 4, and PCAF, at the BCL2 promoter in cancer cells to regulate TGFβ-induced gene expression. EGFR signaling is aberrantly activated in a majority of PDACs. EGFR and HH have been demonstrated to act synergistically to promote cancer cell initiation and growth by modulation of gene expression of distinct novel pathways through a GLI1-dependent mechanism.
Paper: Back to the drawing board: Re-thinking the role of GLI1 in pancreatic carcinogenesis. Tara L. Hogenson, et al. F1000Res. 2014;3:238. PMC4207242, F1
Pathway figure: Pathways Modulating GLI1-expression/activity in Cancer
